caffeine degradation IV (bacteria, via demethylation and oxidation) (MetaCyc pathway; reactions matched in BKMS-react)

- no enzyme assigned; xanthine oxidase (EC 1.17.3.2) [Homo sapiens XDH; Mus musculus Xdh]: 1,7-dimethylxanthine + H2O + O2 = 1,7-dimethylurate + H2o2
   note: natural substrates
   ids: KEGG R07977; MetaCyc RXN-11520; BRENDA BS375516
- no enzyme assigned; xanthine oxidase (EC 1.17.3.2) [Homo sapiens XDH; Mus musculus Xdh]: 7-methylxanthine + H2O + O2 = 7-methylurate + H2O2
   note: natural substrates
   ids: KEGG R07979; MetaCyc RXN-11521; BRENDA BS376043
- no enzyme assigned; xanthine oxidase (EC 1.17.3.2) [Homo sapiens XDH; Mus musculus Xdh]: Theobromine + H2O + Oxygen <=> 3,7-Dimethyluric acid + Hydrogen peroxide
   note: natural substrates
   ids: KEGG R07978; MetaCyc RXN-11519
Gene names in square brackets are Swiss-Prot proteins with that EC number.